Text mining of the figure suggests these Homo sapiens genes: C1S, C6, C7, C2, C3, C5, MASP2, MASP1

Caption: Complement activation pathways and corresponding complement pathway inhibitors. The CP is initiated when it binds to the antibody-antigen complex, subsequently causing the activation of C1r, C1q, and C1s and then converting C4 and C2 into C3 convertase (C4bC2a). The lectin pathway is triggered by the binding of mannose residues on the surface of foreign pathogens to mannose-binding lectin (MBL), which then binds to and activates MBL-associated serine protease (MASP)-1 and MASP-2. By recruiting MASP to induce the division of C2 and C4, C3 invertase (C4bC2a) is formed. The alternative pathway is activated by the self-hydrolysis of C3 to form C3b, while MASP-3 continuously cleaves C3 at a low level, causing rapid self-amplification of the signal. Factor B is activated by factor D to form Bb, and then Bb combines with the activated C3 to form C3bBb (C3 invertase). Then C3bBb cleaves C3 to form C3b, which then combines with C4b2a to form C5 invertase (C4b2a3b). By cutting C5 into fragments C5a and C5b. C5b combines with C6–C9 to form C5B-9, namely, the membrane attack complex (MAC). MAC inserts into the cell membrane, causing cell damage, activating the complement pathway, and inducing an inflammatory response
Paper: Advances in Complement-Targeted Therapy for IgA Nephropathy. Min Lu, et al. Kidney Dis (Basel). 2026;12(1). PMC12845846, F2
Pathway figure: Complement activation pathways and corresponding complement pathway inhibitors
